generic fatty acid chain of triacylglycerol (cpd16602) in ModelSEED biochemistry

Formed in:
- 0.717 Palmitate + 0.149 Oleate + 0.06 ocdca + 0.022 Myristic acid + 0.052 cis-hexadec-7-enoate <=> generic fatty acid chain of triacylglycerol (rxn12344)
- H2O + Triglyceride <=> 1,2-Diacyl-sn-glycerol + generic fatty acid chain of triacylglycerol (rxn12348)